ZNF334
Organism: Homo sapiens
Identifier: Q9HCZ1
Protein name: Zinc finger protein 334

Regulation collected from pathway and interaction resources:
Binding partners, no direction known: CCNDBP1 [HPRD, HuRI, IntAct, SPIKE; PMID 16189514, 32296183]

Intercellular roles and location: intracellular